Organism: Homo sapiens
Source: DIANA-TarBase

Experimentally supported targets (9):
RRN3, CNDP2, MICB, SERBP1, CDK16, ISL2, SORD, ANKRD28, TSPAN2

microRNA: hsa-miR-3130-5p
